Curated chemical-gene interactions, Comparative Toxicogenomics Database
Organism: Rattus norvegicus

Interactions in context:
- [COL2A1 protein co-treated with Freund's Adjuvant] results in decreased abundance of the compound (PMID 24709313)

Effects on cell and tissue processes:
- [Amiodarone affects carnitine metabolic process] which results in increased abundance of the compound, in Liver (PMID 32084307)
- [Cisplatin affects carnitine metabolic process] which results in decreased abundance of the compound, in Serum (PMID 39182635)
- [colistinmethanesulfonic acid affects carnitine metabolic process] which results in decreased abundance of the compound, in Liver (PMID 35189178)
- [colistinmethanesulfonic acid affects carnitine metabolic process] which results in increased abundance of the compound, in Kidney (PMID 35189178)
- [bis(2-ethylhexyl) 2,3,4,5-tetrabromophthalate affects cellular metabolic process] which results in increased abundance of the compound, in Serum (PMID 38969211)
- [Sodium Fluoride affects metabolic process] which results in decreased abundance of the compound, in Serum (PMID 34089294)
- [Caffeine affects regulation of metabolic process] which affects the abundance of the compound, in Serum (PMID 31568846)
- [Cisplatin affects regulation of metabolic process] which results in increased abundance of the compound, in Kidney (PMID 31926187)

Compound: Palmitoylcarnitine (MeSH D010172)
